Ceramides (cpd26685) in ModelSEED biochemistry

formula C4H7NO3R2, charge 0; SMILES *C(=O)N[C@@H](CO)[C@@H](*)O

Synonyms: a sphingosine-containing ceramide

MetaCyc Ceramides

Formed in:
- H2O + Oligoglycosylglucosylceramide <=> Oligoglycosylglucose + Ceramides (rxn19649, EC 3.2.1.123)
- H2O + A-GALACTOSYLCERAMIDE <=> beta D-Galactose + Ceramides (rxn19750, EC 3.2.1.46)
- H2O + Glucosyl-Cermaides <=> beta-D-Glucose + Ceramides (rxn19817, EC 3.2.1.45)
- H2O + Glycosyl-N-acylsphingosine <=> Ceramides + Sugar (rxn19867, EC 3.2.1.62)
- CPD3DJ-82 <=> 2 H+ + Ceramides (rxn26726)
- H2O + Sphingomyelins <=> H+ + Phosphocholine + Ceramides (rxn27211, EC 3.1.4.12)
- Sphingoid + ACYL-COA <=> CoA + H+ + Ceramides (rxn27212, EC 2.3.1.24)
- ACYL-COA + Sphingoids <=> CoA + H+ + Ceramides (rxn46200, EC 2.3.1.24)
Consumed in:
- UDP-galactose + Ceramides <=> UDP + H+ + A-GALACTOSYLCERAMIDE (rxn17602, EC 2.4.1.47)
- Lecithin + Ceramides <=> 1,2-Diacyl-sn-glycerol + Sphingomyelins (rxn17724, EC 2.7.8.27)
- H2O + Ceramides <=> Sphingoid + Carboxylates (rxn19281, EC 3.5.1.23)
- CDPcholine + Ceramides <=> CMP + H+ + Sphingomyelins (rxn19283, EC 2.7.8.3)
- H+ + Ceramides + UDP-GLUCOSE <=> UDP + Glucosyl-Ceramides (rxn19284, EC 2.4.1.80)
- ATP + Ceramides <=> ADP + H+ + Ceramide phosphate (rxn19285, EC 2.7.1.138)
- H2O + H+ + Ceramides <=> Fatty-Acids + Sphingoids (rxn21740, EC 3.5.1.23)
- UDP-glucose + Ceramides <=> UDP + H+ + Glucosyl-ceramides (rxn45802)
- Ceramides + L-1-phosphatidyl-inositols <=> 1,2-Diacyl-sn-glycerol + an inositol-1-phosphoceramide (rxn57807)
- CDPethanolamine + Ceramides <=> CMP + H+ + an N-acyl-sphingoid 1-phosphoethanolamine (rxn60298)